superpathway of purine nucleotides de novo biosynthesis I

Organism: Arabidopsis thaliana
Source: AraCyc 15.0

Identifier: PWY-841
Synonyms: purine biosynthesis 2
Pathway class: Purine Nucleotide De Novo Biosynthesis
Sub-pathways: guanosine deoxyribonucleotides de novo biosynthesis I; adenosine deoxyribonucleotides de novo biosynthesis
Linked pathways: L-aspartate -> L-aspartate biosynthesis; glycine -> glycine biosynthesis I; 5-phospho-α-D-ribose 1-diphosphate -> PRPP biosynthesis I
Evidence: experimental
References: PMID 16669783

Summary:
Purine nucleotides participate in many aspects of cellular metabolism including the structure of DNA and RNA, serving as enzyme cofactors, functioning in cellular signaling, acting as phosphate group donors, and generating cellular energy. Maintenance of the proper balance of intracellular pools of these nucleotides is critical to normal function. This occurs through a combination of de novo biosynthesis and salvage pathways for pre-existing purine bases, nucleosides and nucleotides.

The de novo biosynthetic pathway for purine nucleotides is highly conserved among organisms, but its regulation and the organization of the genes encoding the enzymes vary. This fourteen step pathway contains ten steps that branch at IMP to form AMP and GMP, each in two steps. Regulation of the pathway has been well studied in microbes such as Escherichia coli, Bacillus subtilis and Saccharomyces cerevisiae, but little is known about its regulation in higher eukaryotes (metazoa and plants [PMID 8938402]). The pathway appears to vary in archaea [PMID 9150241]. Some organisms, such as the mycoplasmas, do not biosynthesize purine and pyrimidine bases de novo and must rely on salvage pathways [PMID 11737647]. 

In Saccharomyces cerevisiae regulation of the pathway occurs at both the enzyme level as shown in this pathway, and at the genetic level. For example, at the genetic level positive-acting regulatory proteins Bas1 and Pho2 and biosynthetic intermediates 5'-phosphoribosyl-4-(N-succinocarboxamide)-5-aminoimidazole and/or 5-amino-1-(5-phospho-D-ribosyl)imidazole-4-carboxamide are required to derepress ADE gene expression. Reviewed in [PMID 17052198] and [PMID 1574589].

Reaction steps:
[guanosine deoxyribonucleotides de novo biosynthesis I]
1. GDP + a reduced thioredoxin => dGDP + an oxidized thioredoxin + H2O (EC 1.17.4.1; GDPREDUCT-RXN)
   enzyme: ribonucleoside-phosphate reductase, encoded by AT3G27060.1; evidence: experimental, PMID 16399800
   enzyme: ribonucleoside-diphosphate reductase, encoded by AT3G23580.1 + AT2G21790.1; cofactors: binuclear non-heme iron cluster; evidence: computational, experimental, PMID 10542051, 17346262, 7821432
   enzyme: ribonucleoside-diphosphate reductase, encoded by AT5G40942.1; evidence: computational, experimental, PMID 16399800
2. dGDP + ATP => dGTP + ADP (EC 2.7.4.6; DGDPKIN-RXN)
   enzyme: nucleoside-diphosphate kinase, encoded by AT4G09320.1; evidence: computational
[adenosine deoxyribonucleotides de novo biosynthesis]
3. ADP + a reduced thioredoxin => dADP + an oxidized thioredoxin + H2O (EC 1.17.4.1; ADPREDUCT-RXN)
   enzyme: ribonucleoside-diphosphate reductase, encoded by AT3G23580.1 + AT2G21790.1; cofactors: binuclear non-heme iron cluster; evidence: experimental, PMID 10542051, 17346262, 7821432
   enzyme: ribonucleoside-diphosphate reductase, encoded by AT5G40942.1; evidence: experimental, PMID 16399800
4. dADP + ATP => dATP + ADP (EC 2.7.4.6; DADPKIN-RXN)
   enzyme: nucleoside-diphosphate kinase, encoded by AT4G09320.1; evidence: computational

Genes (10): TSO2, RNR2A, RNR1, RNR2B, NDPK1, AT4G23900, AT1G17410, AT4G23895, NDPK3, NDPK2
